Klk13 (MGI:MGI:3615275)
Organism: Mus musculus
Type: Gene Ontology causal activity model

Annotated activities:
- Klk13 has endopeptidase activity; input Il1b [PMID 16423834]
- Klk13 acts causally upstream of or within protein processing [PMID 16423834]
Other statements:
- Klk13 (located in extracellular region) [PMID 16423834]
- Klk13 (located in secretory granule) [PMID 16423834]